peptidyl-glutamate 4-carboxylase
Rhea reaction RHEA:45140

Enzyme classification: EC 4.1.1.90, peptidyl-glutamate 4-carboxylase
Equation: 4-carboxy-L-glutamyl-[protein] + 2,3-epoxyphylloquinone + H2O + H(+) = phylloquinol + L-glutamyl-[protein] + CO2 + O2
Participants:
- 4-carboxy-L-glutamyl-[protein]: GENERIC:11094; reactive part gamma-carboxy-L-glutamate residue (CHEBI:84990)
- 2,3-epoxyphylloquinone: CHEBI:15759; formula C31H46O3, charge 0; SMILES C/C(=C\CC12OC1(C)C(=O)c1ccccc1C2=O)CCC[C@H](C)CCC[C@H](C)CCCC(C)C
- H2O [water]: CHEBI:15377; formula H2O, charge 0; SMILES O
- H(+) [hydron]: CHEBI:15378; formula H, charge 1; SMILES [H+]
- phylloquinol [phyllohydroquinone]: CHEBI:28433; formula C31H48O2, charge 0; SMILES C/C(=C\Cc1c(C)c(O)c2ccccc2c1O)CCC[C@H](C)CCC[C@H](C)CCCC(C)C
- L-glutamyl-[protein]: GENERIC:10208; reactive part L-glutamate residue (CHEBI:29973)
- CO2 [carbon dioxide]: CHEBI:16526; formula CO2, charge 0; SMILES O=C=O
- O2 [dioxygen]: CHEBI:15379; formula O2, charge 0; SMILES O=O
Reaction SMILES (left to right): *N[C@@H](CC(C(=O)[O-])C(=O)[O-])C(*)=O.C/C(=C\CC12OC1(C)C(=O)C1=C(/C=C\C=C/1)C2=O)CCC[C@H](C)CCC[C@H](C)CCCC(C)C.[H]O[H].[H+]>>C/C(=C\CC1=C(C)\C(O)=C2\C=CC=C\C2=C\1O)CCC[C@H](C)CCC[C@H](C)CCCC(C)C.*N[C@@H](CCC(=O)[O-])C(*)=O.O=C=O.O=O
Status: approved, chemically balanced.
Gene Ontology function: GO:0008488 gamma-glutamyl carboxylase activity
Cross-references: MetaCyc RXN-10683; KEGG R05144

Enzymes curated in Swiss-Prot (7 proteins, 7 organisms):
- Homo sapiens (Human): GGCX, Vitamin K-dependent gamma-carboxylase (P38435; physiological direction right-to-left; experimental; PMID:17073445, PMID:39880037, PMID:39880952)
- Bos taurus (Bovine): GGCX, Vitamin K-dependent gamma-carboxylase (Q07175; physiological direction right-to-left; by similarity)
- Delphinapterus leucas (Beluga whale): GGCX, Vitamin K-dependent gamma-carboxylase (Q9MYY3; physiological direction right-to-left; by similarity)
- Mus musculus (Mouse): Ggcx, Vitamin K-dependent gamma-carboxylase (Q9QYC7; physiological direction right-to-left; by similarity)
- Ovis aries (Sheep): GGCX, Vitamin K-dependent gamma-carboxylase (Q9GL59; physiological direction right-to-left; by similarity)
- Pongo abelii (Sumatran orangutan) (Pongo pygmaeus abelii): GGCX, Vitamin K-dependent gamma-carboxylase (Q5RF50; physiological direction right-to-left; by similarity)
- Rattus norvegicus (Rat): Ggcx, Vitamin K-dependent gamma-carboxylase (O88496; physiological direction right-to-left; by similarity)

Literature: PMID:17073445, PMID:17935315, PMID:6150930
